MNXR96600: CEPTC 18 0 18 2

Reaction: CDP-choline (MNXM1103046) + Dag hs 18 0 18 2 (MNXM146137) = CMP (MNXM1103302) + Pchol hs 18 0 18 2 (MNXM147583)
Not balanced or not checked.
Compounds:
- CDP-choline (MNXM1103046; chebi:58779), C14H25N4O11P2, charge -1, SMILES C[N+](C)(C)CCOP(=O)([O-])OP(=O)([O-])OC[C@H]1O[C@@H](N2C=CC(N)=NC2=O)[C@H](O)[C@@H]1O
- Dag hs 18 0 18 2 (MNXM146137; biggM:dag_hs_18_0_18_2)
- CMP (MNXM1103302; chebi:60377), C9H12N3O8P, charge -2, SMILES NC1=NC(=O)N([C@@H]2O[C@H](COP(=O)([O-])[O-])[C@@H](O)[C@H]2O)C=C1
- Pchol hs 18 0 18 2 (MNXM147583; biggM:pchol_hs_18_0_18_2)

The same reaction in each source database:
- BiGG CEPTC_18_0_18_2 (CEPTC 18 0 18 2): CMP C9H12N3O8P + H+ + Pchol hs 18 0 18 2[c] = CDPcholine C14H25N4O11P2 + Dag hs 18 0 18 2[c]
